Organism: Trichormus variabilis (strain ATCC 29413 / PCC 7937) (Anabaena variabilis)

Member: GTP 3',8-cyclase, gene moaA (Ava_1830), UniProt Q3MC34, EC 4.1.99.22
  GTP + AH2 + S-adenosyl-L-methionine = (8S)-3',8-cyclo-7,8-dihydroguanosine 5'-triphosphate + 5'-deoxyadenosine + L-methionine + A + H(+) [RHEA:49576]
  Cofactors: [4Fe-4S] cluster
  Evidence for the pathway: by sequence model
Member: Cyclic pyranopterin monophosphate synthase, gene moaC (Ava_3399), UniProt Q3M7N0, EC 4.6.1.17
  (8S)-3',8-cyclo-7,8-dihydroguanosine 5'-triphosphate = cyclic pyranopterin phosphate + diphosphate [RHEA:49580]
  Evidence for the pathway: by sequence model

Pathway: molybdopterin biosynthesis (cofactor biosynthesis) in Trichormus variabilis (strain ATCC 29413 / PCC 7937) (Anabaena variabilis).
